Organism: Anaplasma marginale (strain St. Maries)

Member: Bifunctional protein FolD, gene folD (AM179), UniProt Q5PBL6, EC 1.5.1.5, 3.5.4.9
  (6R)-5,10-methylene-5,6,7,8-tetrahydrofolate + NADP(+) = (6R)-5,10-methenyltetrahydrofolate + NADPH [RHEA:22812]
  (6R)-5,10-methenyltetrahydrofolate + H2O = (6R)-10-formyltetrahydrofolate + H(+) [RHEA:23700]
  Evidence for the pathway: by sequence model
Member: Serine hydroxymethyltransferase, gene glyA (AM164), UniProt Q5PBM8, EC 2.1.2.1
  (6R)-5,10-methylene-5,6,7,8-tetrahydrofolate + glycine + H2O = (6S)-5,6,7,8-tetrahydrofolate + L-serine [RHEA:15481]
  Cofactors: pyridoxal 5'-phosphate
  Location: Cytoplasm
  Function: Catalyzes the reversible interconversion of serine and glycine with tetrahydrofolate (THF) serving as the one-carbon carrier. This reaction serves as the major source of one-carbon groups required for the biosynthesis of purines, thymidylate, methionine, and other important biomolecules. Also exhibits THF-independent aldolase activity toward beta-hydroxyamino acids, producing glycine and aldehydes, via a retro-aldol mechanism.
  Evidence for the pathway: by sequence model

Pathway: tetrahydrofolate interconversion (one-carbon metabolism) in Anaplasma marginale (strain St. Maries).
